Procaine
Organism: Homo sapiens

Receptors in cell-cell communication lists:
CHRNA10 (Neuronal acetylcholine receptor subunit alpha-10): listed by MetaLinksDB; metabolite inhibition; score 800
CHRNA2 (Neuronal acetylcholine receptor subunit alpha-2): listed by MetaLinksDB; metabolite inhibition; score 800
GRIN3A (Glutamate receptor ionotropic, NMDA 3A): listed by MetaLinksDB; metabolite inhibition; score 800
HTR3A (5-hydroxytryptamine receptor 3A): listed by MetaLinksDB; metabolite inhibition; score 818
NR1I2 (Nuclear receptor subfamily 1 group I member 2): listed by MetaLinksDB; metabolite activation; score 700
SCN10A (Sodium channel protein type 10 subunit alpha): listed by MetaLinksDB; metabolite inhibition; score 817
SLC6A3 (Sodium-dependent dopamine transporter): listed by MetaLinksDB; metabolite inhibition; score 918